Lipoprotein biosynthesis (signal peptide cleavage) in Ectopseudomonas mendocina (strain ymp) (Pseudomonas mendocina)

Class: Protein modification

Member: Lipoprotein signal peptidase, gene lspA (Pmen_0954), UniProt A4XQV6, EC 3.4.23.36
  Release of signal peptides from bacterial membrane prolipoproteins. Hydrolyzes -Xaa-Yaa-Zaa-|-(S,diacylglyceryl)Cys-, in which Xaa is hydrophobic (preferably Leu), and Yaa (Ala or Ser) and Zaa (Gly or Ala) have small, neutral side chains.
  Location: Cell inner membrane; Multi-pass membrane protein
  Evidence for the pathway: by sequence model
